MNXR160820: Phosphatidylinositol specific phospholipase C (20:5(5Z,8Z,11Z,14Z,17Z)/16:0)

Reaction: 1,2-Diacyl-sn-glycerol(20:5(5Z,8Z,11Z,14Z,17Z)/16:0) + 1D-myo-inositol 1,4,5-trisphosphate = 1-Phosphatidyl-1D-myo-inositol 4,5-bisphosphate(20:5(5Z,8Z,11Z,14Z,17Z)/16:0) + H2O
Not balanced or not checked.
Compounds:
- 1,2-Diacyl-sn-glycerol(20:5(5Z,8Z,11Z,14Z,17Z)/16:0) (MNXM1091563; biggM:12dgr205n3160)
- 1D-myo-inositol 1,4,5-trisphosphate (MNXM1103971; chebi:203600), C6H9O15P3, charge -6, SMILES O=P([O-])([O-])O[C@@H]1[C@H](O)[C@H](O)[C@@H](OP(=O)([O-])[O-])[C@H](OP(=O)([O-])[O-])[C@H]1O
- 1-Phosphatidyl-1D-myo-inositol 4,5-bisphosphate(20:5(5Z,8Z,11Z,14Z,17Z)/16:0) (MNXM1093659; biggM:pail45p205n3160)
- H2O (WATER; mnx:WATER), H2O, charge 0, SMILES [H]O[H]

The same reaction in each source database:
- BiGG PIPLC_EPA_PALM_c (Phosphatidylinositol specific phospholipase C (20:5(5Z,8Z,11Z,14Z,17Z)/16:0)): H+ + 1D myo Inositol 1 4 5 trisphosphate C6H9O15P3 + 1,2-Diacyl-sn-glycerol(20:5(5Z,8Z,11Z,14Z,17Z)/16:0) = H2O H2O + 1-Phosphatidyl-1D-myo-inositol 4,5-bisphosphate(20:5(5Z,8Z,11Z,14Z,17Z)/16:0)
